CST5: innate immunity interactions
Curated in InnateDB. Organism: Homo sapiens.

- IRF8 interacts with CST5 (physical association; CST5 dna). chromatin immunoprecipitation assays, monocyte, histiocytic lymphoma cell, PMID 19801548